Published model iCR744: Valine, leucine and isoleucine degradation
Organism: an organism that the file does not name
2 reactions and 2 genes.
The model file names no subsystems; reactions are grouped by the subsystem or pathway that their identifiers have in BiGG, VMH, KEGG or MetaCyc, so a group may be only a fragment of its pathway.

1. 2-oxoisovalerate dehydrogenase (acylating; 3-methyl-2-oxobutanoate), EC 1.2.1.25
   3mob + coa + nad => co2 + ibcoa + nadh  (cytoplasm)
   Genes: Rfer_3554 or Rfer_3553

2. 2-oxoisovalerate dehydrogenase (acylating; 3-methyl-2-oxopentanoate), EC 1.2.1, 1.2.1.25
   3mop + coa + nad => 2mbcoa + co2 + nadh  (cytoplasm)
   Genes: Rfer_3554 or Rfer_3553

Genes: Rfer_3554, Rfer_3553